Candidate Homo sapiens genes, from OCR of the figure and alias matching: BZX, OGT, OGA

Caption: The hexosamine biosynthetic pathway (HBP) leads to UDP-GlcNAc formation and regulates O-GlcNAcylation. This pathway is regulated by only three enzymes: GFAT (glutamine fructose-6P aminotransferase), OGT (O-GlcNAc transferase) and OGA (O-GlcNAcase). These three enzymes can be targeted by pharmacological compounds to modulate O-GlcNAc levels. Some of them decrease O-GlcNAc levels such as DON and azaserine inhibiting GFAT or Alloxan, BZX and BADGP inhibiting OGT. OGA inhibitors like PUGNAc, NButGT, Thiamet-G and GlcNAcstatin increase protein O-GlcNAcylation.
Paper: Protein O-GlcNAcylation in Cardiac Pathologies: Past, Present, Future. Marine Ferron, et al. Front Endocrinol (Lausanne). 2018;9:819. PMC6340935, F1
Pathway figure: The hexosamine biosynthetic pathway (HBP) leads to UDP-GlcNAc formation and regulates O-GlcNAcylation
